Reaction: 4-hydroxylaminotoluene (MNXM10201) + H2O (WATER) = 4-nitrotoluene (MNXM10227)
Not balanced or not checked.
Compounds:
- 4-hydroxylaminotoluene (MNXM10201; metacycM:CPD-9146), C7H9NO, charge 0, SMILES CC1=CC=C(NO)C=C1
- H2O (WATER; mnx:WATER), H2O, charge 0, SMILES [H]O[H]
- 4-nitrotoluene (MNXM10227; chebi:35227), C7H7NO2, charge 0, SMILES CC1=CC=C([N+](=O)[O-])C=C1

The same reaction in each source database:
- ModelSEED: 4 H+ + 4-Nitrotoluene = H2O + 4-hydroxylaminotoluene

Names: RXN-8828.c

Source identifiers: ModelSEED rxn25175
MetaNetX MNXR177330
